superpathway of allantoin degradation in plants

Source: MetaCyc pathway diagram

Processes:
1. H2O + (S)-(+)-allantoin => H+ + allantoate
   catalysed by: allantoinase; AllB (needs or is activated by Co2+, Zn2+) (inhibited by L-dithiothreitol, Cu2+); allantoinase [peroxisome]
2. H2O + allantoate + 2 H+ => (S)-ureidoglycine + ammonium + CO2
   catalysed by: AllC; allantoate amidohydrolase (needs or is activated by Mn2+) (inhibited by borate, diethylpyrocarbonate, urea); allantoate amidohydrolase; allantoate amidohydrolase (needs or is activated by Mn2+, phenylhydrazine) (inhibited by EDTA)
3. H2O + (S)-ureidoglycine => (S)-ureidoglycolate + ammonium
   catalysed by: AllE; At4g17050 [endoplasmic reticulum]
4. H2O + allantoate => urea + (S)-ureidoglycolate
   catalysed by: allantoicase (needs or is activated by Mn2+) (inhibited by glyoxylate); allantoicase (needs or is activated by urea-1-carboxylate); PuuF (inhibited by (S)-ureidoglycolate, Hg2+, Cu2+)
5. (S)-ureidoglycolate => glyoxylate + urea
   catalysed by: AllA; ureidoglycolate urea-lyase [membrane]; ureidoglycolate urea-lyase; ureidoglycolate lyase (needs or is activated by Mn2+, asn)
6. H2O + 2 H+ + urea <=> CO2 + 2 ammonium
   catalysed by: urease (UreA, UreB, UreC) (needs or is activated by urea, Ni2+); urease (UreA, UreB, UreC); urease
7. 2 H+ + H2O + (S)-ureidoglycolate => CO2 + glyoxylate + 2 ammonium
   catalysed by: ureidoglycolate amidohydrolase (needs or is activated by Mn2+ [peroxisome]) (inhibited by glycolate [peroxisome], glyoxylate [peroxisome]); ureidoglycolate amidohydrolase; At5g43600 [endoplasmic reticulum]

Identifier: URDEGR-PWY
